MNXR123783: reaction in the MetaNetX namespace

Reaction: 4(5)-epoxy-17S-hydroxy-docosahexaenoate + H(+) + H2O = resolvin D3
Mass and charge balanced.
Compounds:
- 4(5)-epoxy-17S-hydroxy-docosahexaenoate (MNXM114395; metacycM:CPD66-78), C22H29O4, charge -1, SMILES CC/C=C\C[C@H](O)/C=C/C=C\C/C=C\C=C\C=C\C1OC1CCC(=O)[O-]
- H(+) (MNXM1; mnx:PROTON), H, charge 1, SMILES [H+]
- H2O (WATER; mnx:WATER), H2O, charge 0, SMILES [H]O[H]
- resolvin D3 (MNXM80711; chebi:138648), C22H32O5, charge 0, SMILES CC/C=C\C[C@H](O)/C=C/C=C\C[C@@H](O)/C=C/C=C/C=C\[C@@H](O)CCC(=O)O
EC numbers: 3.3.2

The same reaction in each source database:
- MetaCyc RXN66-518: 4(5)-epoxy-17S-hydroxy-docosahexaenoate + H2O => resolvin D3
- ModelSEED rxn44796: H2O + 4(5)-epoxy-17S-hydroxy-docosahexaenoate = (4S,5Z,7E,9E,13Z,15E,17S,19Z)-4,11,17-trihydroxydocosa-5,7,9,13,15,19-hexaenoate
